One subsystem of iRC1080, a genome-scale metabolic model of Chlamydomonas reinhardtii: 3 reactions and 2 genes.

reaction | equation | compartment | EC | gene rule | PMID
Allophanate hydrolase, mitochondria | Allophanate + H2O + 3 H+ → 2 CO2 + 2 Ammonium | mitochondria | 3.5.1.54 | CRv4_Au5_s8_g14667_t1 | -
Urea carboxylase | ATP + Bicarbonate + Urea CH4N2O → ADP + Allophanate + 2 H+ + Phosphate | cytosol | 6.3.4.6 | CRv4_Au5_s8_g14666_t1 | -
Allophanate hydrolase | Allophanate + H2O + 3 H+ → 2 CO2 + 2 Ammonium | cytosol | 3.5.1.54 | CRv4_Au5_s8_g14667_t1 | -

Subsystem: Urea degradation